A lipid-related gene of Arabidopsis thaliana (LIPID MAPS Proteome Database).

Induction: Up-regulated by cold, heat shock and salt stresses. {ECO:0000269 PubMed:16531057}.
Similarity: Belongs to the annexin (TC 1.A.31.1) family. {ECO:0000305}.
Similarity: Contains 4 annexin repeats. {ECO:0000305}.
Tissue Specificity: Expressed in flowers. {ECO:0000269 PubMed:11457958}.
GO function: calcium ion binding (IEA); calcium-dependent phospholipid binding (IEA)
GO process: response to cold (IEP); response to heat (IEP); response to salt stress (IEP); response to water deprivation (IEP)
Domains: Annexin; Annexin repeat, conserved site; Annexin, plant; Annexin_repeat

This is ANNAT7, annexin D7 (Arabidopsis thaliana).